Left side:
- taurodeoxycholate: CHEBI:36261; formula C26H44NO6S, charge -1; SMILES C[C@H](CCC(=O)NCCS(=O)(=O)[O-])[C@H]1CC[C@H]2[C@@H]3CC[C@@H]4C[C@H](O)CC[C@]4(C)[C@H]3C[C@H](O)[C@]12C
- 3'-phosphoadenylyl sulfate [3'-phosphonato-5'-adenylyl sulfate(4−)]: CHEBI:58339; formula C10H11N5O13P2S, charge -4; SMILES Nc1ncnc2c1ncn2[C@@H]1O[C@H](COP(=O)([O-])OS(=O)(=O)[O-])[C@@H](OP(=O)([O-])[O-])[C@H]1O
Right side:
- taurodeoxycholate 3-sulfate [3α-sulfotaurodeoxycholate(2−)]: CHEBI:195625; formula C26H43NO9S2, charge -2; SMILES C[C@H](CCC(=O)NCCS(=O)(=O)[O-])[C@H]1CC[C@H]2[C@@H]3CC[C@@H]4C[C@H](OS(=O)(=O)[O-])CC[C@]4(C)[C@H]3C[C@H](O)[C@]12C
- adenosine 3',5'-bisphosphate [adenosine 3',5'-bismonophosphate(4−)]: CHEBI:58343; formula C10H11N5O10P2, charge -4; SMILES Nc1ncnc2c1ncn2[C@@H]1O[C@H](COP(=O)([O-])[O-])[C@@H](OP(=O)([O-])[O-])[C@H]1O
- H(+) [hydron]: CHEBI:15378; formula H, charge 1; SMILES [H+]
Reaction SMILES (left to right): [H][C@]12CC[C@]3([H])[C@]([H])(C[C@H](O)[C@@]4(C)[C@@]3([H])CC[C@]4([H])[C@H](C)CCC(=O)NCCS(=O)(=O)[O-])[C@@]1(C)CC[C@@H](O)C2.NC1=NC=NC2=C1N=CN2[C@@H]1O[C@H](COP(=O)([O-])OS(=O)(=O)[O-])[C@@H](OP(=O)([O-])[O-])[C@H]1O>>[H][C@]12CC[C@]3([H])[C@]([H])(C[C@H](O)[C@@]4(C)[C@@]3([H])CC[C@]4([H])[C@H](C)CCC(=O)NCCS(=O)(=O)[O-])[C@@]1(C)CC[C@@H](OS(=O)(=O)[O-])C2.NC1=NC=NC2=C1N=CN2[C@@H]1O[C@H](COP(=O)([O-])[O-])[C@@H](OP(=O)([O-])[O-])[C@H]1O.[H+]
Status: approved, chemically balanced.

Enzymes curated in Swiss-Prot (5 proteins, 4 organisms):
- Homo sapiens (Human): SULT2A1, Sulfotransferase 2A1 (Q06520; physiological direction left-to-right; experimental; PMID:20102295)
- Rattus norvegicus (Rat): Sult2a1, Sulfotransferase 2A1 (P15709; physiological direction left-to-right; by similarity); Sult2a6, Sulfotransferase 2A6 (P22789; physiological direction left-to-right; experimental; PMID:2754334)
- Macaca fascicularis (Crab-eating macaque) (Cynomolgus monkey): SULT2A1, Sulfotransferase 2A1 (P52842; physiological direction left-to-right; by similarity)
- Mus musculus (Mouse): Sult2a1, Sulfotransferase 2A1 (P52843; physiological direction left-to-right; by similarity)

Literature: PMID:2754334, PMID:20102295

These participants make up RHEA:77211: taurodeoxycholate + 3'-phosphoadenylyl sulfate = taurodeoxycholate 3-sulfate + adenosine 3',5'-bisphosphate + H(+)
